PNO1 (SGD:S000005671)
GO-CAM causal activity model. Organism: Saccharomyces cerevisiae S288C.

Annotated activities:
- PNO1 acts in proteasome assembly [mutant phenotype: PMID 12502737]
- PNO1 acts in endonucleolytic cleavage in ITS1 to separate SSU-rRNA from 5.8S rRNA and LSU-rRNA from tricistronic rRNA transcript (SSU-rRNA, 5.8S rRNA, LSU-rRNA) [mutant phenotype: PMID 12736301]
- PNO1 acts in endonucleolytic cleavage to generate mature 5'-end of SSU-rRNA from (SSU-rRNA, 5.8S rRNA, LSU-rRNA) [mutant phenotype: PMID 12736301]
- PNO1 has obsolete unfolded protein binding [direct assay: PMID 12502737]
Other statements:
- PNO1 (located in nucleolus) [direct assay: PMID 10923024]
- PNO1 (located in nucleus) [direct assay: PMID 12502737]
- PNO1 (part of 90S preribosome) [high throughput direct assay: PMID 12150911]